Possible Homo sapiens genes, matched automatically to the figure's text: GC, GMPS, AIDA, ASL, GDA

Caption: C. sinensis unigenes involved in three secondary metabolic pathways. (a) C. sinensis unigenes involved in the pathway of flavonoid biosynthesis. (b) C. sinensis unigenes involved in the pathway of theanine biosynthesis. Putative theanine biosynthesis pathway is based on Sasaoka K (No. 48 in References). (c) C. sinensis unigenes involved in the pathway of caffeine biosynthesis. The red number in the bracket following each gene name indicates the number of corresponding C. sinensis unigenes.
Paper: Deep sequencing of the Camellia sinensis transcriptome revealed candidate genes for major metabolic pathways of tea-specific compounds. Cheng-Ying Shi, et al. BMC Genomics. 2011;12:131-131. PMC3056800, F7
Pathway figure: Deep sequencing of the Camellia sinensis transcriptome revealed candidate genes for major metabolic pathways of tea-specific compounds
